GPR27: pathway-derived functional interactions
Reactome functional interaction network. Organism: Homo sapiens.

- GPR27 is acted on by [catalysis, same complex, shared input] GNAS, GNB1, GNG2.
- GPR27 is acted on by [catalysis, shared input] ADORA2B.